Kinetic measurements of one enzymatic reaction
Picea sitchensis: (+)-car-3-ene synthase (EC 4.2.3.107), TPS-3car1 (F1CKI6). Source: An integrated genomic, proteomic and biochemical analysis of (+)-3-carene biosynthesis in Sitka spruce (Picea sitchensis) genotypes that are resistant or susceptible to white pine weevil (PMID 21323772).
  forward direction; tissue stem; recombinant; pH 7.2, 30 °C; concentration(Geranyl diphosphate) 1e-06 to 9e-05 M, Km(Geranyl diphosphate) 6.88e-06 ± 2.2e-07 M, concentration(unknown compound) 3e-09 to 6.6e-09 M, Vmax 3.21e-05 ± 4.7e-06 mol s^-1 g^-1, kcat/Km(Geranyl diphosphate) 3.1e+05 M^-1 s^-1, kcat 2.21 ± 0.31 s^-1
  forward direction; tissue stem; recombinant; pH 7.2, 30 °C; concentration(Geranyl diphosphate) 1e-06 to 9e-05 M, Vmax 3.41e-05 ± 4.5e-06 mol s^-1 g^-1, Km(Geranyl diphosphate) 8.09e-06 ± 2.1e-07 M, kcat 2.25 ± 0.3 s^-1, concentration(unknown compound) 3e-09 to 6.6e-09 M, kcat/Km(Geranyl diphosphate) 2.8e+05 M^-1 s^-1
Picea sitchensis: (+)-car-3-ene synthase (EC 4.2.3.107), TPS-3car2 (F1CKI8). Source: An integrated genomic, proteomic and biochemical analysis of (+)-3-carene biosynthesis in Sitka spruce (Picea sitchensis) genotypes that are resistant or susceptible to white pine weevil (PMID 21323772).
  forward direction; tissue stem; recombinant; pH 7.2, 30 °C; concentration(Geranyl diphosphate) 1e-07 to 3e-05 M, Km(Geranyl diphosphate) 1.47e-06 ± 1.3e-07 M, kcat/Km(Geranyl diphosphate) 4.1e+04 M^-1 s^-1, Vmax 9.1e-07 ± 8e-08 mol s^-1 g^-1, kcat 0.06 ± 0.005 s^-1, concentration(unknown compound) 1.01e-08 to 1.57e-08 M

Reaction: Geranyl diphosphate <-> Diphosphate + (+)-3-Carene (SABIO-RK)